Regulator: PTEN (phosphatase and tensin homolog) (part 2 of 2)
Species: Homo sapiens
Database: CollecTRI2
Regulator class: candidate transcription cofactor
Content: signed links from curated resources and from text mining of abstracts (ExTRI2); counts in brackets are statements of an increase or a decrease

Repressed targets, continued:
- CCNE2 (cyclin E2): ExTRI2 (0 up, 2 down); PMID 19107233
- PDK1: ExTRI2 (1 up, 6 down); PMID 31461649, 19605683, 20385558, 10602505, 17761400
- NQO1: ExTRI2 (2 up, 1 down); PMID 19158375, 30595797
- IL6: ExTRI2 (1 up, 2 down); PMID 35260041, 28522564, 30741721, 25829425
- ITGA6: ExTRI2 (0 up, 3 down); PMID 10970827
- HTRA3: ExTRI2; PMID 37527738
- PRMT1: ExTRI2; PMID 33741434
- IRS2: ExTRI2 (1 up, 2 down); PMID 11359902
- MTA1: ExTRI2; PMID 26943043
- TPH1: ExTRI2 (1 up, 1 down); PMID 21508359
- GSK3B: ExTRI2 (1 up, 8 down); PMID 20008297, 26316702, 26224641, 29512701, 27499479, 29030742, 19212633, 31545465 and 3 more
- PROM1: ExTRI2; PMID 31864232
- SOD1 (superoxide dismutase 1): ExTRI2 (2 up, 2 down); PMID 22299584, 20926450, 37865041
- GAP43: ExTRI2; PMID 33785099, 29531809
- HSPB2 (heat shock protein family B (small) member 2): ExTRI2 (0 up, 2 down); PMID 23382286
- SLC2A1 (solute carrier family 2 member 1): ExTRI2 (2 up, 5 down); PMID 31802942, 27829222, 33282728, 25125078, 16849522, 29117568, 22525560
- SQLE: ExTRI2 (0 up, 2 down); PMID 35767703
- PIM3: ExTRI2; PMID 17876606
- MEX3D: ExTRI2 (0 up, 3 down); PMID 34455614
- CDKN2A: ExTRI2; PMID 21040901
- CXCL2: ExTRI2; PMID 36510494
- ADM: ExTRI2 (0 up, 3 down); PMID 16821090
- BMX: ExTRI2; PMID 17823122
- HEATR6: ExTRI2; PMID 23514585
- KLLN: ExTRI2; PMID 25669429, 35227301
- AMH (anti-Mullerian hormone): ExTRI2; PMID 26024525
- AZGP1: ExTRI2 (0 up, 2 down); PMID 26383228, 27993894
- YY1: ExTRI2 (0 up, 2 down); PMID 19483472
- CCR2: ExTRI2; PMID 24970800
- WNT10B: ExTRI2 (1 up, 3 down); PMID 33614622
- CXCL8: ExTRI2 (0 up, 5 down); PMID 36510494, 18524891, 30344742, 28522564, 24970800
- NPHS1: ExTRI2; PMID 30556845
- NDRG1: ExTRI2, SIGNOR (3 up, 2 down); PMID 11494141, 18653908, 17069588, 34913078, 31201812
- APOBEC3B: ExTRI2; PMID 27634334
- HNF4A: ExTRI2; PMID 11402061
- FBXO32: ExTRI2; PMID 37402127
- RB1 (RB transcriptional corepressor 1): ExTRI2 (0 up, 3 down); PMID 18544045, 26996671
- IGF2: ExTRI2 (1 up, 7 down); PMID 27326759, 16264263, 12804776
- ERBB3: ExTRI2; PMID 35086953
- TGFB1: ExTRI2 (0 up, 3 down); PMID 16611854, 27591748
- PDGFB: ExTRI2; PMID 27589564
- MIP: ExTRI2; PMID 26764128
- MAP2K7: ExTRI2 (0 up, 2 down); PMID 29426295, 23193917
- RPS6KB2: ExTRI2; PMID 21444676
- CDKN3: ExTRI2 (1 up, 1 down); PMID 12405911, 24704824
- ZEB1: ExTRI2; PMID 35499228
- PXN: ExTRI2 (0 up, 3 down); PMID 25873394
- G6PD: ExTRI2 (0 up, 2 down); PMID 24352616
- ARG1: ExTRI2; PMID 34693222
- ABI1: ExTRI2 (0 up, 4 down); PMID 32728066, 32673396
- CXCL1: ExTRI2; PMID 36510494
- HMGA2: ExTRI2; PMID 28522832
- CSF1: ExTRI2; PMID 22678116
- MMP13: ExTRI2 (1 up, 1 down); PMID 35260041, 28932082, 31933853
- MAP2: ExTRI2; PMID 29531809
- SREBF2: ExTRI2; PMID 35767703
- JUN: ExTRI2; PMID 27974211, 17235455
- RPS6KB1: ExTRI2 (3 up, 8 down); PMID 26316702, 27388240, 18826385, 12414639, 24624456, 11071655, 23030486, 17369849
- NLK: ExTRI2; PMID 23144700
- SOD2: ExTRI2 (1 up, 1 down); PMID 24812624, 18678321
- F3: ExTRI2 (0 up, 4 down); PMID 15735028, 19276385, 17939398, 29703472, 17108099
- VEGFA: ExTRI2 (11 up, 38 down); PMID 12168088, 20430845, 12517803, 21360018, 19437103, 17094486, 15457582, 31087222 and 30 more
- TCTN1: ExTRI2; PMID 25304031
- SMAD4: ExTRI2; PMID 29352019
- CD274: ExTRI2 (10 up, 30 down); PMID 24624456, 34804985, 27133741, 17159987, 30854665, 35350588, 24764583, 32860047 and 24 more
- MAPK1: ExTRI2 (6 up, 14 down); PMID 27388240, 12781042, 26764128, 12479095, 31571016, 27107786, 34504554, 10657643 and 5 more
- CXCL5: ExTRI2; PMID 36510494
- YBX1: ExTRI2; PMID 29858084
- BCL2: ExTRI2 (5 up, 22 down); PMID 11495901, 17760251, 18953692, 26564429, 20378992, 27830963, 35260041, 34956421 and 22 more
- CD38: ExTRI2; PMID 25175907, 22556157
- ARID4B: ExTRI2; PMID 31551414
- GDF15: ExTRI2; PMID 17060456
- ALB: ExTRI2; PMID 30556845
- EGR1: ExTRI2 (0 up, 3 down); PMID 29964149, 31312026, 30333255
- SHARPIN: ExTRI2; PMID 20458142
- PTK6: ExTRI2 (1 up, 2 down); PMID 29142193, 30926642, 32211448
- PAX7: ExTRI2 (0 up, 3 down); PMID 26632666
- FGF10: ExTRI2; PMID 24582960
- POLI: ExTRI2; PMID 18980784
- STMN1: ExTRI2; PMID 34253824
- CTSB: ExTRI2; PMID 26097873
- LAMB3: ExTRI2; PMID 10970827
- DNASE2B (deoxyribonuclease 2 beta): ExTRI2; PMID 26764128
- SLC5A5: ExTRI2 (1 up, 1 down); PMID 31807182, 30217930
- PRKCI: ExTRI2; PMID 22120720
- LIG4: ExTRI2 (0 up, 2 down); PMID 26134445
- PRKCZ: ExTRI2 (0 up, 2 down); PMID 27119498, 17761400
- CYP17A1: ExTRI2; PMID 29167276
- MAPK14: ExTRI2; PMID 24552815
- MIR4255 (microRNA 4255): ExTRI2; PMID 35116342
- ACLY: ExTRI2; PMID 10428370
- IL2RA: ExTRI2; PMID 36388982
- NUP62: ExTRI2 (1 up, 2 down); PMID 28715145, 28458526, 30245856
- CTNNB1: ExTRI2 (3 up, 13 down); PMID 19347411, 23714193, 35350588, 11402061, 32703490, 29088815, 31136988, 26307673 and 14 more
- PFKFB3: ExTRI2; PMID 23674815, 25032860
- AKT3: ExTRI2; PMID 10644997
- RHOB: ExTRI2; PMID 34680293
- EZH2: ExTRI2 (1 up, 1 down); PMID 38001678
- SMAD3: ExTRI2 (0 up, 2 down); PMID 16357132, 26846484
- RBM3: ExTRI2; PMID 24380696
- STAT3: ExTRI2 (2 up, 14 down); PMID 12075083, 32471980, 27708408, 28952600, 32572896, 29138265, 29292163, 25539644 and 4 more
- CXCL10: ExTRI2; PMID 31662325
- UCA1: ExTRI2; PMID 29328452
- ID3: ExTRI2 (1 up, 1 down); PMID 35599595
- RAC1: ExTRI2 (4 up, 3 down); PMID 25829446, 23806663, 17347137, 21943825, 33947796, 19864456
- VCAM1: ExTRI2 (0 up, 5 down); PMID 20864106, 19540498
- EPHB4: ExTRI2 (1 up, 1 down); PMID 15930280, 29096333
- BCL2L1: ExTRI2; PMID 18953692, 27421660
- FAS: ExTRI2 (1 up, 2 down); PMID 23580232, 15897909
- FASN: ExTRI2 (2 up, 4 down); PMID 11830512, 38167440, 25737954, 33299139, 15806173
- HES1: ExTRI2 (0 up, 2 down); PMID 19405120, 23564767
- CELF2: ExTRI2 (0 up, 2 down); PMID 33576342
- ROCK1 (Rho associated coiled-coil containing protein kinase 1): ExTRI2; PMID 35499228
- AKT1: ExTRI2 (91 up, 328 down); PMID 20008297, 26316702, 37922723, 22033727, 11395387, 14624456, 36217693, 34659902 and 430 more
- SPP1: ExTRI2 (1 up, 3 down); PMID 10970827, 15705860, 16571650
- ZBTB7A: ExTRI2; PMID 23727861
- PGR (progesterone receptor): ExTRI2 (0 up, 2 down); PMID 17006756
- PLAU: ExTRI2 (1 up, 1 down); PMID 10970827, 17551921
- FCER1G (Fc epsilon receptor Ig): ExTRI2; PMID 29163499
- CCND1: ExTRI2 (6 up, 33 down); PMID 26244501, 20008297, 11395387, 20032390, 34976432, 35350588, 34974804, 16166282 and 39 more
- DNMT1: ExTRI2; PMID 29389913
- PFN1: ExTRI2; PMID 26955879
- LOX: ExTRI2; PMID 31185211, 35263886
- CXCR2: ExTRI2; PMID 24970800
- SLC7A11: ExTRI2; PMID 38124152
- CHGA: ExTRI2; PMID 19683286
- ABCB1: ExTRI2 (2 up, 3 down); PMID 22185283, 33079995, 30515268, 32416187, 33598946
- MBP: ExTRI2; PMID 24166839
- ERBB2: ExTRI2 (1 up, 1 down); PMID 35086953, 25472613
- IGF1R: ExTRI2 (1 up, 7 down); PMID 11212254, 15809062, 14737113, 26112748, 16264263
- CCN2 (cellular communication network factor 2): ExTRI2 (1 up, 1 down); PMID 25810340, 30741721
- NHERF1: ExTRI2; PMID 18430260, 36411429
- CXCL6: ExTRI2; PMID 36510494
- CDH2 (cadherin 2): ExTRI2 (0 up, 2 down); PMID 22332917, 31864232
- MIR10A: ExTRI2; PMID 31829310
- CCL2: ExTRI2 (0 up, 3 down); PMID 17277022, 32000794, 29414597, 28522564
- LEP: ExTRI2; PMID 23963458
- IL2: ExTRI2 (1 up, 5 down); PMID 29018045, 30344742, 14578361
- CDK2: ExTRI2 (0 up, 5 down); PMID 33132349, 16619501, 31341016, 31594766, 11280773
- SREBF1: ExTRI2 (1 up, 4 down); PMID 30979496, 34273354, 33249138
- IL1RN (interleukin 1 receptor antagonist): ExTRI2 (0 up, 2 down); PMID 24840811
- EIF4EBP1: ExTRI2; PMID 26774334
- VMP1: ExTRI2 (1 up, 2 down); PMID 33318473
- NUMB: ExTRI2; PMID 24704446
- FOXP3: ExTRI2; PMID 35746855
- PPME1: ExTRI2; PMID 36461911
- SNAI1 (snail family transcriptional repressor 1): ExTRI2 (2 up, 3 down); PMID 22332917, 31136988, 28497421, 26880795, 33239678, 30112032, 19681904, 33365056 and 1 more
- ARF6: ExTRI2 (1 up, 1 down); PMID 37577760
- CCND3: ExTRI2 (0 up, 2 down); PMID 11389092
- SHC1: ExTRI2 (0 up, 2 down); PMID 21206972, 10469123, 31934071
- YAP1 (Yes1 associated transcriptional regulator): ExTRI2; PMID 35263886, 36801645, 31185211
- EGFR: ExTRI2 (1 up, 9 down); PMID 35428355, 33323972, 30679310, 20308550, 19351834, 21952748, 17044997, 25934712 and 2 more
- ETS2: ExTRI2 (0 up, 3 down); PMID 22179046, 12095911
- EDNRB: ExTRI2; PMID 22341591
- SCD (stearoyl-CoA desaturase): ExTRI2; PMID 33568479
- HMOX1: ExTRI2 (1 up, 1 down); PMID 22095074, 24892215
- IL18: ExTRI2; PMID 29218606
- SOCS1: ExTRI2; PMID 35948417
- PRKCD: ExTRI2; PMID 11085936
- MIR26A1: ExTRI2; PMID 34504813
- TP53I3: ExTRI2; PMID 17060456
- PCNA: ExTRI2 (0 up, 2 down); PMID 19061355, 29441939
- RUNX2: ExTRI2 (1 up, 3 down); PMID 29167276, 27986563, 29387984, 31614022
- BGLT3: ExTRI2; PMID 24837367
- MAPK8: ExTRI2 (0 up, 4 down); PMID 19190120, 19276385, 17560336, 22301622
- MYD88 (MYD88 innate immune signal transduction adaptor): ExTRI2 (0 up, 2 down); PMID 29717063
- CXCR4: ExTRI2 (5 up, 4 down); PMID 36364935, 15802268, 22370645, 25815363, 31571016, 32506887, 25682869, 24970800
- MAPT: ExTRI2 (1 up, 3 down); PMID 32430253, 22906543, 24188406
- PTENP1: ExTRI2 (1 up, 1 down); PMID 37619809, 26335297, 32314732, 34165715, 37894321
- AR (androgen receptor): ExTRI2 (6 up, 17 down); PMID 19074551, 12914534, 22159221, 11278645, 16637073, 16421604, 22821817, 21575859 and 6 more
- PLK1: ExTRI2 (0 up, 4 down); PMID 27398835, 21890624, 25801959, 36930246, 23574721, 31979216, 33558466
- KDR: ExTRI2 (0 up, 2 down); PMID 25682871
- MTOR: ExTRI2 (8 up, 47 down); PMID 26316702, 29653745, 19190120, 28260104, 19115995, 37602330, 20681032, 18826385 and 58 more
- EDN1: ExTRI2 (0 up, 2 down); PMID 22341591, 33967958
- TNF: ExTRI2 (1 up, 1 down); PMID 28166537, 34162754
- BIRC7: ExTRI2; PMID 21092516
- ALDH1A1: ExTRI2 (0 up, 2 down); PMID 28844858, 33828085
- PHLPP2: ExTRI2; PMID 25829425
- DDB2: ExTRI2 (0 up, 2 down); PMID 37142958
- GPX4: ExTRI2; PMID 38124152
- TRIM63: ExTRI2; PMID 37402127
- AFF4: ExTRI2; PMID 31169889
- LGALS9: ExTRI2; PMID 35857445
- IRS1: ExTRI2 (2 up, 4 down); PMID 21465511, 25645159, 24832086, 11287630

Targets with no sign in the literature, given a positive sign by the database's default rules (96):
- PBK (PDZ binding kinase): ExTRI2; PMID 25881543
- CACNA1G (calcium voltage-gated channel subunit alpha1 G): ExTRI2; PMID 31877318
- DVL1 (dishevelled segment polarity protein 1): ExTRI2; PMID 26399523
- MITF (melanocyte inducing transcription factor): ExTRI2; PMID 32245160
- TPTE (transmembrane phosphatase with tensin homology): ExTRI2; PMID 14659893
- SNAI2 (snail family transcriptional repressor 2): ExTRI2; PMID 31136988
- KATNAL2 (katanin catalytic subunit A1 like 2): ExTRI2; PMID 27161796
- KIF11 (kinesin family member 11): ExTRI2; PMID 27492783
- MCM2 (minichromosome maintenance complex component 2): ExTRI2; PMID 26549452
- MIR25 (microRNA 25): ExTRI2; PMID 20388916
- BCRP1 (BCR pseudogene 1): ExTRI2; PMID 18702307
- ENO2 (enolase 2): ExTRI2; PMID 35905714
- GAS5 (growth arrest specific 5): ExTRI2; PMID 33728802
- NUAK1 (NUAK family kinase 1): ExTRI2; PMID 29566768
- TXK (TXK tyrosine kinase): ExTRI2; PMID 29142193
- SETD2 (SET domain containing 2, histone lysine methyltransferase): ExTRI2; PMID 32626774
- LINC00460 (long independently transcribed non-coding RNA 460): ExTRI2; PMID 36091160
- MSN (moesin): ExTRI2; PMID 21969469
- SPRY1 (sprouty RTK signaling antagonist 1): ExTRI2; PMID 29316313, 33686796
- ABCC1 (ATP binding cassette subfamily C member 1 (ABCC1 blood group)): ExTRI2; PMID 18702307
- GNA14 (G protein subunit alpha 14): ExTRI2; PMID 36861063
- MUC5AC (mucin 5AC, oligomeric mucus/gel-forming): ExTRI2; PMID 25649981
- MAF1 (MAF1 negative regulator of RNA polymerase III): ExTRI2; PMID 25785728, 27296319
- KMT2D (lysine methyltransferase 2D): ExTRI2; PMID 36636064
- MIR222 (microRNA 222): ExTRI2; PMID 29098549
- PPP2CA (protein phosphatase 2 catalytic subunit alpha): ExTRI2; PMID 28107197
- PPAT (phosphoribosyl pyrophosphate amidotransferase): ExTRI2; PMID 36861063
- PCAT29 (prostate cancer associated transcript 29): ExTRI2; PMID 34936288
- TNFSF11 (TNF superfamily member 11): ExTRI2; PMID 29414597
- MCM7 (minichromosome maintenance complex component 7): ExTRI2; PMID 23255112
- DBN1 (drebrin 1): ExTRI2; PMID 23940795
- PA2G4 (proliferation-associated 2G4): ExTRI2; PMID 36749086
- HPN (hepsin): ExTRI2; PMID 15231528
- CASC2 (cancer susceptibility 2): ExTRI2; PMID 28865121
- CDC25A (cell division cycle 25A): ExTRI2; PMID 24349068, 19784964
- H19 (H19 imprinted maternally expressed transcript): ExTRI2; PMID 28327666
- MIR494 (microRNA 494): ExTRI2; PMID 34936288
- EIF2A (eukaryotic translation initiation factor 2A): ExTRI2; PMID 20029030, 22009178
- PTPMT1 (protein tyrosine phosphatase mitochondrial 1): ExTRI2; PMID 30429088
- DIABLO (diablo IAP-binding mitochondrial protein): ExTRI2; PMID 22333553
- FGFR1 (fibroblast growth factor receptor 1): ExTRI2; PMID 26665196
- GJA1 (gap junction protein alpha 1): ExTRI2; PMID 27391443
- SNX27 (sorting nexin 27): ExTRI2; PMID 29117568
- FLT4 (fms related receptor tyrosine kinase 4): ExTRI2; PMID 36336681
- FGF1 (fibroblast growth factor 1): ExTRI2; PMID 24040808
- HAVCR2 (hepatitis A virus cellular receptor 2): ExTRI2; PMID 35857445
- AP1M2 (adaptor related protein complex 1 subunit mu 2): ExTRI2; PMID 29566768
- CCNE1 (cyclin E1): ExTRI2; PMID 35499228
- JAG1 (jagged canonical Notch ligand 1): ExTRI2; PMID 29035387
- TWIST1 (twist family bHLH transcription factor 1): ExTRI2; PMID 22332917
- MMP3 (matrix metallopeptidase 3): ExTRI2; PMID 31663655
- HMMR (hyaluronan mediated motility receptor): ExTRI2; PMID 29566768
- ASF1A (anti-silencing function 1A histone chaperone): ExTRI2; PMID 36861063
- CYP11A1 (cytochrome P450 family 11 subfamily A member 1): ExTRI2; PMID 29167276
- FLT3LG (fms related receptor tyrosine kinase 3 ligand): ExTRI2; PMID 31837982
- ADAMTS20 (ADAM metallopeptidase with thrombospondin type 1 motif 20): ExTRI2; PMID 29566768
- ATF6 (activating transcription factor 6): ExTRI2; PMID 37715829
- DPAGT1 (dolichyl-phosphate N-acetylglucosaminephosphotransferase 1): ExTRI2; PMID 30217930
- USP17L2 (ubiquitin specific peptidase 17 like family member 2): ExTRI2; PMID 24349068
- CPEB2 (cytoplasmic polyadenylation element binding protein 2): ExTRI2; PMID 36880039
- FGF2 (fibroblast growth factor 2): ExTRI2; PMID 26665196
- UBE2S (ubiquitin conjugating enzyme E2 S): ExTRI2; PMID 27593939
- IFI27 (interferon alpha inducible protein 27): ExTRI2; PMID 18678645
- MADD (MAP kinase activating death domain): ExTRI2; PMID 24038283
- XIAP (X-linked inhibitor of apoptosis): ExTRI2; PMID 22333553
- CA9 (carbonic anhydrase 9): ExTRI2; PMID 21151099
- SMAD7 (SMAD family member 7): ExTRI2; PMID 28107197
- TDO2 (tryptophan 2,3-dioxygenase): ExTRI2; PMID 34174844
- EIF5B (eukaryotic translation initiation factor 5B): ExTRI2; PMID 36861063
- HOTAIR (HOX transcript antisense RNA): ExTRI2; PMID 25385164
- AMACR (alpha-methylacyl-CoA racemase): ExTRI2; PMID 15231528
- PDCD1 (programmed cell death 1): ExTRI2; PMID 30266108
- CHI3L1 (chitinase 3 like 1): ExTRI2; PMID 29729901
- WWP2 (WW domain containing E3 ubiquitin protein ligase 2): ExTRI2; PMID 31837982
- ABCB6 (ATP binding cassette subfamily B member 6 (LAN blood group)): ExTRI2; PMID 26673993
- BFSP1 (beaded filament structural protein 1): ExTRI2; PMID 36861063
- GLI1 (GLI family zinc finger 1): ExTRI2; PMID 23544423
- MALAT1 (metastasis associated lung adenocarcinoma transcript 1): ExTRI2; PMID 29574704
- PIK3R2 (phosphoinositide-3-kinase regulatory subunit 2): ExTRI2; PMID 20515662
- MIR106B (microRNA 106b): ExTRI2; PMID 23255112
- PNKP (polynucleotide kinase 3'-phosphatase): ExTRI2; PMID 35143825
- WNT3A (Wnt family member 3A): ExTRI2; PMID 37706249
- HDAC6 (histone deacetylase 6): ExTRI2; PMID 28987947
- LIMK1 (LIM domain kinase 1): ExTRI2; PMID 22689060
- GSTP1 (glutathione S-transferase pi 1): ExTRI2; PMID 15231528
- SART3 (spliceosome associated factor 3, U4/U6 recycling protein): ExTRI2; PMID 37875657
- ELK1 (ETS transcription factor ELK1): ExTRI2; PMID 36261683
- FDPS (farnesyl diphosphate synthase): ExTRI2; PMID 30914801
- SLC30A1 (solute carrier family 30 member 1): ExTRI2; PMID 21883094
- CDK1 (cyclin dependent kinase 1): ExTRI2; PMID 19478684
- AXL (AXL receptor tyrosine kinase): ExTRI2; PMID 29551771, 28720772
- CREB1 (cAMP responsive element binding protein 1): ExTRI2; PMID 21385900
- SPAG6 (sperm associated antigen 6): ExTRI2; PMID 35045671
- E2F2 (E2F transcription factor 2): ExTRI2; PMID 19784964
- WEE1 (WEE1 G2 checkpoint kinase): ExTRI2; PMID 24349068
- TP73 (tumor protein p73): ExTRI2; PMID 21873427
